# ITGAM
Type: protein
Organism: Homo sapiens
Identifier: P11215
Protein name: Integrin alpha-M

Targets:
ITGAM up-regulates Differentiation (phenotype) (indirect). PMID 12393465
ITGAM up-regulates ICAM1 by binding. PMID 23994464
ITGAM is a component of AM/b2 integrin (complex). PMID 16988024